Curated chemical-gene interactions, Comparative Toxicogenomics Database
Organism: Homo sapiens

The compound results in decreased expression of protein:
- BIRC5 (PMID 16170024)

Interactions in context:
- [the compound co-treated with Paclitaxel] results in decreased expression of BIRC5 protein (PMID 16170024)
- [the compound co-treated with Paclitaxel] results in increased activity of CASP3 protein (PMID 16170024)
- [the compound co-treated with Paclitaxel] results in increased activity of CASP9 protein (PMID 16170024)

Compound: 4-(6-cyclohexylmethoxy-9H-purin-2-ylamino)-N,N-diethylbenzamide (MeSH C506606)
